Echinomycin
Homo sapiens, Comparative Toxicogenomics Database, MeSH D004448

Interactions in context:
- Echinomycin inhibits the reaction [manganese chloride results in increased secretion of VEGFA protein] (PMID 19263519)

Effects on cell and tissue processes:
- Echinomycin results in increased cell death, in MCF-7 Cells (PMID 22560901)
- Echinomycin results in decreased cell population proliferation, in MCF-7 Cells (PMID 22560901)
